Tbc1d5 (MGI:MGI:1919488)
GO-CAM causal activity model. Organism: Mus musculus.

Other statements:
- Tbc1d5 (part of retromer complex) [GO_REF:0000008]